# Methyl-CpG binding domain containing
Organism: Homo sapiens
Source: HGNC, mainclass

Members (11):
BAZ2A, BAZ2B, MBD1, MBD2, MBD3, MBD4, MBD5, MBD6, MECP2, SETDB1, SETDB2